CTSF: pathway-derived functional interactions
Reactome functional interaction network. Organism: Homo sapiens.

CTSF acts on [catalysis] CD74, HLA-DPA1, HLA-DPB1, HLA-DQA1, HLA-DQA2, HLA-DQB1, HLA-DQB2, HLA-DRA, HLA-DRB1, HLA-DRB3, HLA-DRB4, HLA-DRB5.